Coenzyme F420 biosynthesis in Mycobacteroides abscessus (strain ATCC 19977 / DSM 44196 / CCUG 20993 / CIP 104536 / JCM 13569 / NCTC 13031 / TMC 1543 / L948) (Mycobacterium abscessus)

Class: Cofactor biosynthesis

Member: Phosphoenolpyruvate guanylyltransferase, gene fbiD (MAB_3289), UniProt B1MDP6, EC 2.7.7.105
  phosphoenolpyruvate + GTP + H(+) = enolpyruvoyl-2-diphospho-5'-guanosine + diphosphate [RHEA:30519]
  Function: Guanylyltransferase that catalyzes the activation of phosphoenolpyruvate (PEP) as enolpyruvoyl-2-diphospho-5'-guanosine, via the condensation of PEP with GTP. It is involved in the biosynthesis of coenzyme F420, a hydride carrier cofactor.
  Evidence for the pathway: by sequence model
